macitentan
Homo sapiens, Comparative Toxicogenomics Database, MeSH C533860

Macitentan results in decreased expression of mRNA:
- ABCB1, ABCC2, ABCC3, SLC10A1 (PMID 28369585)

Effects on cell and tissue processes:
- macitentan results in increased cellular metabolic process, in Hepatocytes, Spheroids, Cellular (PMID 34681664)
- [macitentan results in increased cellular metabolic process] which results in increased abundance of Adenosine Triphosphate, in Hepatocytes, Spheroids, Cellular (PMID 34681664)
